Reaction: NADH (MNXM10) + Iminoaspartate (MNXM1370455) + 2 H(+) (MNXM1) = L-aspartate (MNXM1364497) + NAD(+) (MNXM8)
Mass and charge balanced.
Compounds:
- NADH (MNXM10; chebi:57945), C21H27N7O14P2, charge -2, SMILES NC(=O)C1=CN([C@@H]2O[C@H](COP(=O)([O-])OP(=O)([O-])OC[C@H]3O[C@@H](N4C=NC5=C4N=CN=C5N)[C@H](O)[C@@H]3O)[C@@H](O)[C@H]2O)C=CC1
- Iminoaspartate (MNXM1370455; biggM:iasp), C4H3NO4, charge -2, SMILES [H]/N=C(/CC(=O)[O-])C(=O)[O-]
- H(+) (MNXM1; mnx:PROTON), H, charge 1, SMILES [H+]
- L-aspartate (MNXM1364497; chebi:29991), C4H6NO4, charge -1, SMILES [NH3+][C@@H](CC(=O)[O-])C(=O)[O-]
- NAD(+) (MNXM8; chebi:57540), C21H26N7O14P2, charge -1, SMILES NC(=O)C1=CC=C[N+]([C@@H]2O[C@H](COP(=O)([O-])OP(=O)([O-])OC[C@H]3O[C@@H](N4C=NC5=C4N=CN=C5N)[C@H](O)[C@@H]3O)[C@@H](O)[C@H]2O)=C1

The same reaction in each source database:
- BiGG: 2 H+ + Iminoaspartate + Nicotinamide adenine dinucleotide - reduced = L-Aspartate + Nicotinamide adenine dinucleotide
- BiGG: H+ + Nicotinamide adenine dinucleotide - reduced + Iminoaspartate = L-Aspartate + Nicotinamide adenine dinucleotide
- VMH: Nicotinamide adenine dinucleotide + L-aspartate => 2 h + Nicotinamide adenine dinucleotide - reduced + Iminoaspartate

Names: L-aspartate oxidase; L-aspartate:oxygen oxidoreductase; aspartate dehydrogenase
EC numbers: 1.4.1.21 (aspartate dehydrogenase)
Source identifiers: BiGG ASPO2, BiGG ASPOR_m, VMH ASPO2
MetaNetX MNXR198878
